(3E)-4,8-dimethyl-1,3,7-nonatriene (cpd25457) in ModelSEED biochemistry

formula C11H18, charge 0, mass 150.0; SMILES C=C/C=C(\C)CCC=C(C)C; InChIKey LUKZREJJLWEWQM-YRNVUSSQSA-N

Synonyms: (3E)-4,8-dimethylnona-1,3,7-triene; 4,8-dimethyl-1,3(E),7-nonatriene; DMNT

MetaCyc CPD-8844; ChEBI 60158

Formed in:
- NADPH + O2 + H+ + Nerolidol => 2 H2O + NADP + (3E)-4,8-dimethyl-1,3,7-nonatriene + 1-buten-3-one (rxn22225, EC 1.14.13.-)
- NADPH + O2 + H+ + (3R,6E)-Nerolidol => 2 H2O + NADP + (3E)-4,8-dimethyl-1,3,7-nonatriene + 1-buten-3-one (rxn25037, EC 1.14.13.-)
- O2 + Nerolidol + Reduced flavin <=> 2 H2O + H+ + Flavin + (3E)-4,8-dimethyl-1,3,7-nonatriene + 1-buten-3-one (rxn43890, EC 1.14.14.59)
- O2 + Reduced flavin + Arabidiol <=> 2 H2O + H+ + Flavin + (3E)-4,8-dimethyl-1,3,7-nonatriene + 14-apo-arabidiol (rxn45130)
- O2 + Nerolidol + reduced [NADPH--hemoprotein reductase] <=> 2 H2O + H+ + (3E)-4,8-dimethyl-1,3,7-nonatriene + 1-buten-3-one + oxidized [NADPH--hemoprotein reductase] (rxn53891)